biorientation of chromosomes in cell division protein 1-like 1
KEGG ortholog K27262
Symbol: BOD1L1

Functional classification:
KEGG Orthology (KO) > Brite Hierarchies > Protein families: genetic information processing > DNA repair and recombination proteins
DNA repair and recombination proteins > Eukaryotic type > DSBR (double strand breaks repair) > HR (homologous recombination) > Other HR factors

Genes in model organisms:
Homo sapiens (human): BOD1L1
Mus musculus (house mouse): Bod1l
Rattus norvegicus (rat): Bod1l1
Danio rerio (zebrafish): bod1l1

References:
Higgs MR et al. BOD1L Is Required to Suppress Deleterious Resection of Stressed Replication Forks. Mol Cell 59:462-77 (2015) doi:10.1016/j.molcel.2015.06.007
